Regulon: PhoB regulon
Organism: Thermotoga neapolitana DSM 4359
Source: RegPrecise 3
Regulator type: Transcription factor
Regulation mode: activator
Size: 7 genes in 1 operons
Method: comparative genomics reconstruction; positions are relative to the first gene's start codon
Biological process: Phosphate metabolism
Effector: Inorganic phosphate
Regulator family: OmpR
Regulator locus tag: CTN_1314
Regulog: PhoB - Thermotogales

Regulated operons:
Operon pstS-pstC-pstA-pstB-phoU-phoB-phoR
  Site: CTTAACA-(3)-CTTAACA at -81 (score 7.7)
  pstS (CTN_1309): Phosphate ABC transport system, substrate-binding protein
  pstC (CTN_1310): Phosphate ABC transport system, permease protein 1
  pstA (CTN_1311): Phosphate ABC transport system, permease protein 2
  pstB (CTN_1312): Phosphate ABC transport system, ATP-binding protein
  phoU (CTN_1313): Regulator of phosphate transport
  phoB (CTN_1314): Phosphate starvation responsive two-component system, responsive regulator
  phoR (CTN_1315): Phosphate starvation responsive two-component system, sensor kinase
